Pathway: L-arginine biosynthesis
Organism: Anaeromyxobacter sp. (strain K)

Class: Amino-acid biosynthesis

Regulator: Arginine repressor, gene argR (AnaeK_0621), UniProt B4UCN6
  Location: Cytoplasm
  Function: Regulates arginine biosynthesis genes.

Sub-pathway: L-arginine from L-ornithine and carbamoyl phosphate
Step 3 of 3: Argininosuccinate lyase, gene argH (AnaeK_4195), UniProt B4UHY4, EC 4.3.2.1
  2-(N(omega)-L-arginino)succinate = fumarate + L-arginine [RHEA:24020]
  Location: Cytoplasm
  Evidence for the pathway: by sequence model

Sub-pathway: N(2)-acetyl-L-ornithine from L-glutamate
Step 2 of 4: Acetylglutamate kinase, gene argB (AnaeK_0181), UniProt B4ULH7, EC 2.7.2.8
  N-acetyl-L-glutamate + ATP = N-acetyl-L-glutamyl 5-phosphate + ADP [RHEA:14629]
  Location: Cytoplasm
  Evidence for the pathway: by sequence model
